RPS4XP6 (Homo sapiens): relations recorded in Comparative Toxicogenomics Database

RPS4XP6 is affected by chloropicrin [PMID 26352163]; methylparaben [PMID 31745603].